Regulator: STK39
Type: protein
Organism: Homo sapiens
Identifier: Q9UEW8
Protein name: STE20/SPS1-related proline-alanine-rich protein kinase

Targets:
- STK39 up-regulates MAPK14 by binding. PMID 10980603, PMID 14563843
- STK39 up-regulates the activity of SLC12A1 by phosphorylation at Ser130, Ser91, Thr100, Thr105, Thr95. PMID 21321328
- STK39 up-regulates the activity of SLC12A2 by phosphorylation. PMID 16990453
- STK39 up-regulates the activity of SNAI1 by phosphorylation at Thr203. PMID 34335956
- STK39 down-regulates the activity of CFTR by phosphorylation. PMID 21317537
- STK39 down-regulates the activity of SLC12A3 by phosphorylation at Thr55. PMID 25651566
- STK39 down-regulates the activity of SLC12A6 by phosphorylation at Ser96. PMID 24043619
- STK39 down-regulates the activity of SLC4A4 by phosphorylation. PMID 21317537